L-lysyl(37)-[histone H3] (cpd43139) in ModelSEED biochemistry

Consumed in:
- 3 S-Adenosyl-L-methionine + L-lysyl(37)-[histone H3] <=> 3 S-Adenosyl-homocysteine + 3 H+ + N(6),N(6),N(6)-trimethyl-L-lysyl(37)-[histone H3] (rxn56241)
- S-Adenosyl-L-methionine + L-lysyl(37)-[histone H3] <=> S-Adenosyl-homocysteine + H+ + N(6)-methyl-L-lysyl(37)-[histone H3] (rxn56242)